POL1 (SGD:S000005046)
Organism: Saccharomyces cerevisiae S288C
Type: Gene Ontology causal activity model

Annotated activities:
- CPX-545 has ADP binding [direct assay: PMID 41231947]
- POL1 has DNA-directed DNA polymerase activity; part of error-prone translesion synthesis [direct assay: PMID 40928879]
- POL1 has DNA-directed DNA polymerase activity [direct assay: PMID 3907855]
- POL1 has H3-H4 histone complex chaperone activity [direct assay: PMID 38713623]
- POL1 acts in DNA replication [mutant phenotype: PMID 2651896]
- POL1 acts in double-strand break repair [mutant phenotype: PMID 10025407]
- CPX-545 acts in positive regulation of DNA-templated DNA replication (input POL1) [direct assay: PMID 40928879]
- POL1 acts in RNA-templated DNA biosynthetic process [direct assay: PMID 17429354]
- POL1 acts in premeiotic DNA replication [mutant phenotype: PMID 2651896]
- POL1 acts in DNA synthesis involved in DNA repair [mutant phenotype: PMID 2651896]
- POL1 has zinc ion binding [automatically integrated combinatorial: PMID 30358795]
Other statements:
- POL1 (located in mitochondrion) [high throughput direct assay: PMID 16823961]
- POL1 (located in replication fork) [direct assay: PMID 15773893]
- POL1 (part of alpha DNA polymerase:primase complex) [direct assay: PMID 3888995]